Glycerolipid metabolism in an organism that the file does not name
Subsystem of OptFlux repository model iCyh755, a genome-scale metabolic model of an organism that the file does not name. It holds 3 reactions and 4 genes.
The model file names no subsystems; reactions are grouped by the subsystem or pathway that their identifiers have in BiGG, VMH, KEGG or MetaCyc, so a group may be only a fragment of its pathway.

reaction | equation | compartment | EC | gene rule | PMID
ATP:glycerol 3-phosphotransferase | ATP + Glycerol => ADP + Glycerol-3-phosphate | cytosol | 2.7.1.30 | Cyan8802_1215 | -
Glycerol:NAD+ oxidoreductase | NAD + Glycerol <=> NADH + H+ + Glycerone | cytosol | 1.1.1.6 | Cyan8802_0085 | -
D-Glyceraldehyde:NAD+ oxidoreductase | H2O + NAD + D-Glyceraldehyde => NADH + 2 H+ + Glycerate | cytosol | 1.2.1.3 | Cyan8802_0334 or Cyan8802_1556 | -